Mitochondria
Organism: Homo sapiens
Source: Wang, location

Members (9):
1. BAD, BAK1, BAX, BCL2, BCL2L1, BCL2L11, COX5B, DIABLO, VDAC2